MS4A2: innate immunity interactions
Curated in InnateDB. Organism: Homo sapiens.

GATA1 interacts with MS4A2 (physical association). chromatin immunoprecipitation assay, mast cell, leukemia cell line, PMID 24639354
GATA2 interacts with MS4A2 (physical association). chromatin immunoprecipitation assay, mast cell, leukemia cell line, PMID 24639354
GATA2 interacts with MS4A2 (physical association; MS4A2 dna). chromatin immunoprecipitation assay, mast cell, peripheral blood, PMID 24639354
MS4A2 interacts with HDAC1 (physical association; MS4A2 dna). chromatin immunoprecipitation assay, mast cell, leukemia cell line, PMID 16982898
MS4A2 interacts with HDAC2 (physical association; MS4A2 dna). chromatin immunoprecipitation assay, mast cell, leukemia cell line, PMID 16982898
MS4A2 interacts with LYN (physical association). pull down, basophilic leukemia cell, PMID 8910399; anti bait coimmunoprecipitation, basophilic leukemia cell, PMID 19356729; coimmunoprecipitation, mast cell, mastocytoma cell line, PMID 8119935; coimmunoprecipitation, PMID 1370575; pull down, monocyte, histiocytic lymphoma cell, PMID 22845063
MS4A2 interacts with NFYC (physical association; MS4A2 dna). chromatin immunoprecipitation assay, mast cell, leukemia cell line, PMID 16982898
SPI1 interacts with MS4A2 (physical association). chromatin immunoprecipitation assay, mast cell, leukemia cell line, PMID 24639354